triacontanoyl-CoA(4-) (Homo sapiens): relations recorded in HumanCyc
These relations were computed from reaction records, so a cited paper may support only one of the underlying steps.

triacontanoyl-CoA(4-) is used to produce triacontanoate.